MOGAT1, monoacylglycerol O-acyltransferase 1 (Homo sapiens)

Lipid-related gene in the LIPID MAPS Proteome Database (LMP005083). Gene ID 116255. UniProt Q96PD6.

Synonyms: DGAT2L; DGAT2L1; MGAT1
Map Location: 2q36.1
EC Number: 2.3.1.22
Summary: Acyl-CoA:monoacylglycerol acyltransferase (MOGAT; EC 2.3.1.22) catalyzes the synthesis of diacylglycerols, the precursor of physiologically important lipids such as triacylglycerol and phospholipids (Yen et al., 2002 [PubMed 12077311]).[supplied by OMIM, Mar 2008]
Catalytic Activity: Acyl-CoA + 2-acylglycerol = CoA + diacylglycerol.
Function: Catalyzes the formation of diacylglycerol from 2- monoacylglycerol and fatty acyl-CoA. Probably not involved in absorption of dietary fat in the small intestine (By similarity).
Pathway: Glycerolipid metabolism; triacylglycerol biosynthesis.
Similarity: Belongs to the diacylglycerol acyltransferase family.
Subcellular Location: Endoplasmic reticulum membrane {ECO
BioCyc pathways: triacylglycerol biosynthesis
GO function: 2-acylglycerol O-acyltransferase activity (IEA); diacylglycerol O-acyltransferase activity (IEA)
GO process: diacylglycerol biosynthetic process (IEA); glycerol metabolic process (IEA); triglyceride biosynthetic process (IEA)
GO component: endoplasmic reticulum (IEA); integral component of membrane (IEA)
Domains: Diacylglycerol acyltransferase